Category: Carotid Artery Thrombosis
Organism: Homo sapiens
Source: DisGeNet, disease

Members (4):
- ITGA2B, ITGB3, KLKB1, SERPIND1